Organism: Homo sapiens
Source: scConnect, family

Members (3):
DYRK1A, DYRK1B, DYRK4

Category: Dyrk1 subfamily